Relations of Homo sapiens MIR550A2 in Comparative Toxicogenomics Database, through Pathway Commons

MIR550A2 is affected by benzo[a]pyrene [PMID 27901495].